Kdo transfer to lipid IVA (Haemophilus)

Organisms with evidence: Chlamydia pneumoniae, Chlamydia psittaci 6BC, Escherichia coli str. K-12 substr. MG1655, Haemophilus influenzae
Source: MetaCyc

Reaction steps:
1. CMP-3-deoxy-β-D-manno-octulosonate + lipid IVA (E. coli) => α-Kdo-(2→6)-lipid IVA (E. coli) + CMP + H+ (EC 2.4.99.12; KDOTRANS-RXN)
   enzyme: lipid IVA (2-6) 3-deoxy-D-manno-octulosonic acid transferase [Chlamydia pneumoniae], encoded by waaA (CPn_0154)
   enzyme: lipid IVA (2-6) 3-deoxy-D-manno-octulosonic acid transferase [Chlamydophila psittaci], encoded by gseA (CPSIT_0652)
   enzyme: 3-deoxy-D-manno-octulosonic acid transferase [Escherichia coli], encoded by waaA (b3633); inhibited by lipid IVB, lipid A (E. coli), polymyxin B1, lipid A (R. sphaeroides), α-Kdo-(2->4)-α-Kdo-(2->6)-lipid IVA (E. coli), lipid A disaccharide (E. coli), α-D-Kdo-(2→4)-α-D-Kdo-(2→6)-lipid A (E. coli); located in inner membrane (sensu Gram-negative Bacteria)
2. α-Kdo-(2→6)-lipid IVA (E. coli) + ATP => H+ + 4-O-phospho-α-Kdo-(2→6)-lipid IVA + ADP (EC 2.7.1.166; RXN-11328)
   enzyme: 3-deoxy-D-manno-octulosonate kinase [Haemophilus influenzae], encoded by kdkA (HI_0260.1); cofactors: Mg2+; located in membrane

Genes (3): waaA, gseA, kdkA

Identifier: PWY-7675
Pathway class: Kdo Transfer to Lipid IVA
Linked pathways: lipid IVA (E. coli) -> lipid IVA biosynthesis (E. coli); lipid A disaccharide (E. coli) -> lipid IVA biosynthesis (E. coli); CMP-3-deoxy-β-D-manno-octulosonate -> CMP-3-deoxy-D-manno-octulosonate biosynthesis
Expected taxonomic range: Pseudomonadota
Key reactions: 3-deoxy-D-manno-octulosonate kinase
